Pathway figure: PAR1- and PAR2-mediated signal transduction
Paper: Beyond Anticoagulation: A Comprehensive Review of Non-Vitamin K Oral Anticoagulants (NOACs) in Inflammation and Protease-Activated Receptor Signaling. Shirin Jannati, et al. Int J Mol Sci. 2024 Aug;25(16). PMC11355043, F3
Text mining of the figure suggests these Homo sapiens genes: MARK2, F2R, NR1I2, SLC52A2, PWAR1, JTB, ADCY1, ADCY2, ADCY3, ADCY4, ADCY5, ADCY6, ADCY7, ADCY8, ADCY9, ADCY10, KRAS, HRAS, NRAS, GNAQ, HSPG2, PLCE1, PLCZ1, PLCB1, PLCB2, PLCB3, PLCB4, PLCD1, PLCD3, PLCD4, PLCG1, PLCG2, RHOA, MAP2K7, MAP2K1, MAP2K2, MAPK3, MAPK1, PRRT2, PRKCA, PRKCB, PRKCD, PRKCE, PRKCG, PRKCH, PRKCI, PRKCQ, PRKCZ, PRKD3, SOX4, GNAO1, GNAI1, GNAI2, GNAI3, GNAT1, GNAT2, GNAT3, GNAZ, CAMP

Caption: Schematic representation of PAR1- and PAR2-mediated signal transduction. PAR1 and PAR2 are G protein-coupled receptors that can be activated by thrombin and FXa, initiating a cascade of cellular responses. Upon cleavage, PAR1/2 interact with different G proteins like Gαi, Gα12/13, Gαs, and Gαq. Gα12/13 leads to Ras homolog family member A (RhoA) activation, via Rho guanine nucleotide exchange factors (RhoGEFs) influencing cell hypertrophy. Gαq activates phospholipase C-β, generating second messengers that trigger calcium release and Protein Kinase C (PKC) activation. PKC can further activate the nuclear factor kappa B (NF-κB) signaling pathway to upregulate production of SRY-box transcription factor 4 (SOX4) and A disintegrin and metalloproteinase with thrombospondin motifs 5 (ADAMTS5). Gαi can inhibit adenylate cyclase (AC) to regulate downstream cAMP, whereas Gαs can increase cAMP. β-arrestin can activate the ERK1/2 signaling pathway but exhibits inhibitory effects on PKC and calcium release. Anticoagulants like dabigatran (thrombin inhibitor) and apixaban, edoxaban, and rivaroxaban (FXa inhibitors) can potentially disrupt this signaling by preventing PAR activation. Ultimately, these signal transduction pathways can trigger physiological changes like inflammatory and immune responses, cell hypertrophy, and cell migration
